Enzyme: 2,4-didehydro-3-deoxy-L-rhamnonate hydrolase
EC 3.7.1.26
Class: Hydrolases > Acting on carbon-carbon bonds > In ketonic substances
Systematic name: 2,4-didehydro-3-deoxy-L-rhamnonate hydrolase
Also called: L-2,4-diketo-3-deoxyrhamnonate hydrolase; lra6 (gene name)

Reaction:
2,4-didehydro-3-deoxy-L-rhamnonate + H2O = pyruvate + (S)-lactate

Reactions in KEGG:
2,4-Diketo-3-deoxy-L-fuconate + H2O <=> (S)-Lactate + Pyruvate (R10691)

Substrates:
2,4-didehydro-3-deoxy-L-rhamnonate; H2O

Products:
pyruvate; (S)-lactate

Pathways:
Fructose and mannose metabolism (map00051)
Metabolic pathways (map01100)
Microbial metabolism in diverse environments (map01120)

Comment:
The enzyme, characterized from the bacterium Sphingomonas sp. SKA58, participates in an L-rhamnose degradation pathway.

Orthologs:
2,4-didehydro-3-deoxy-L-rhamnonate hydrolase (lra6, K18336)

History:
EC 3.7.1.26 created 2020

References:
Watanabe S and Makino K. Novel modified version of nonphosphorylated sugar metabolism--an alternative L-rhamnose pathway of Sphingomonas sp. FEBS J 276:1554-67 (2009) PMID:19187228
